Text mining of the figure suggests these Homo sapiens genes: DNER, SKP1, CTNNB1, RBPJ, CDH2

Caption: LncRNA XLOC_221242 regulates the expression of DNER, which is the key factor of Notch signal pathway. DNER regulates its downstream target RBPJ and SKP1, and also interacts with the important factors of Wnt signaling pathways, CTNNB1 and CDH2, regulating tumor proliferation, differentiation, invasion, migration, and angiogenesis of PanNENs tumorigenesis.
Paper: Transcriptional Profiling Reveals the Regulatory Role of DNER in Promoting Pancreatic Neuroendocrine Neoplasms. Rui He, et al. Front Genet. 2020;11:587402. PMC7728999, FIGURE 4
Pathway figure: LncRNA XLOC_221242 regulates the expression of DNER, which is the key factor of Notch signal pathway
